Lipoprotein biosynthesis (diacylglyceryl transfer) in Burkholderia ambifaria (strain MC40-6)

Class: Protein modification

Member: Phosphatidylglycerol--prolipoprotein diacylglyceryl transferase, gene lgt (BamMC406_2377), UniProt B1YUV9, EC 2.5.1.145
  L-cysteinyl-[prolipoprotein] + a 1,2-diacyl-sn-glycero-3-phospho-(1'-sn-glycerol) = an S-1,2-diacyl-sn-glyceryl-L-cysteinyl-[prolipoprotein] + sn-glycerol 1-phosphate + H(+) [RHEA:56712]
  Location: Cell inner membrane; Multi-pass membrane protein
  Evidence for the pathway: by sequence model
